# PDZK1-PLCB3-SSTR4 complex

Organism: Homo sapiens
Source: CORUM
Cell line: HEK293 cells
Purification: coimmunoprecipitation; far western blotting; pull down
Reference: PMID 22528496

Phospholipase C-beta (PLC-beta) is a key molecule in G protein-coupled receptor (GPCR)-mediated signaling. The formation of complexes between somatostatin receptors (SSTRs 1-5), PDZK1 (PDZ domain-containing 1), and PLC-beta3 is essential for the specific activation of PLC-beta3 and the subsequent physiologic responses by somatostatin (SST).

Subunits (3):
- PDZK1 (PDZ domain containing 1): Na(+)/H(+) exchange regulatory cofactor NHE-RF3
- PLCB3 (phospholipase C beta 3): 1-phosphatidylinositol 4,5-bisphosphate phosphodiesterase beta-3
- SSTR4 (somatostatin receptor 4): Somatostatin receptor type 4

Functions: G protein-coupled receptor signaling pathway; type 4 somatostatin receptor binding; somatostatin signaling pathway
